beta-Naphthoflavone
Sparus aurata, Comparative Toxicogenomics Database, MeSH D019324

Beta-Naphthoflavone results in increased activity of protein:
- CYP1A (PMID 11544149)

Beta-Naphthoflavone results in increased expression of protein:
- CYP1A (PMID 11544149)

Beta-Naphthoflavone results in increased expression of mRNA:
- CYP1A1 (PMID 11544149)
